Relations of Homo sapiens LONP2 in Comparative Toxicogenomics Database, through Pathway Commons
Gene-to-gene relations here were derived automatically, often by joining two papers through a shared chemical. They need not mean that one gene acts on the other.

LONP2 has its expression controlled by NOG [PMID 27188386].
LONP2 is affected by 4,4'-sulfonyldiphenol [PMID 31601247]; Arsenic [PMID 25304211]; Resveratrol [PMID 23557933]; acrylamide [PMID 32763439]; aflatoxin B1 [PMID 27153756]; aristolochic acid A [PMID 33212167]; benzo[a]pyrene [PMID 27901495]; benzo[a]pyrene diol epoxide I [PMID 19150397, 20018196]; benzo[e]pyrene [PMID 30157460]; bisphenol A [PMID 31601247]; caffeine [PMID 35688186]; carbamazepine [PMID 25979313]; cisplatin [PMID 27392435]; cyclosporin A [PMID 19770486, 20106945]; dorsomorphin [PMID 27188386]; fulvestrant [PMID 31601247]; gold molecular entity [PMID 34973136]; ivermectin [PMID 32959892]; lead(0) [PMID 31636367]; methapyrilene [PMID 30157460]; methyl methanesulfonate [PMID 23649840]; paracetamol [PMID 21420995, 29067470]; phenylmercury acetate [PMID 27188386]; temozolomide [PMID 31758290]; trichostatin A [PMID 24935251].
LONP2 is affected by uranium atom [PMID 15672453]; valproic acid [PMID 17963808, 23179753, 24935251, 25979313].